A drug

[Properties]
* Formula: C22H27ClO5
* Exact mass: 406.1547
* Mol weight: 406.90

[Efficacy]
* Prostatic hyperplasia treatment, Androgen receptor antagonist

[Targets]
* NR3C4 (AR)

Name of this drug: Osaterone acetate (JAN)
KEGG drug D11105

[Classification]
* Target-based classification of drugs > Nuclear receptors > Estrogen like receptors > 3-Ketosteroid receptor > NR3C4 (AR)

[Comment]
* Same as: C18375

[Cross-references]
* CAS: 105149-00-6
* PubChem: 376219029
